RHEA:15945: aldehydo-D-glucose 6-phosphate + L-lysyl-[protein] = N(6)-(6-O-phospho-D-fructosyl)-L-lysyl-[protein] + H2O

Left side:
- aldehydo-D-glucose 6-phosphate [aldehydo-D-glucose 6-phosphate(2−)]: CHEBI:57584; formula C6H11O9P, charge -2; SMILES O=C[C@H](O)[C@@H](O)[C@H](O)[C@H](O)COP(=O)([O-])[O-]
- L-lysyl-[protein]: GENERIC:9752; reactive part L-lysine residue (CHEBI:29969)
Right side:
- N(6)-(6-O-phospho-D-fructosyl)-L-lysyl-[protein]: GENERIC:15791; reactive part N(6)-(6-O-phospho-D-fructosyl)-L-lysine residue (CHEBI:144588)
- H2O [water]: CHEBI:15377; formula H2O, charge 0; SMILES O
Reaction SMILES (left to right): [H]C(=O)[C@H](O)[C@@H](O)[C@H](O)[C@H](O)COP(=O)([O-])[O-].*N[C@@H](CCCC[NH3+])C(*)=O>>*N[C@@H](CCCC[NH2+]CC(=O)[C@@H](O)[C@H](O)[C@H](O)COP(=O)([O-])[O-])C(*)=O.[H]O[H]
Status: approved, chemically balanced.
Comment: This reaction is a spontaneous Maillard reaction.

Literature: PMID:16670083
